Decrease, Photosynthesis leads to Decrease, ATP production
Key event relationship 2334, AOP-Wiki
Upstream event: Decrease, Photosynthesis
Downstream event: Decrease, ATP production

Part of:
- Deposition of ionizing energy leading to population decline via inhibition of photosynthesis (AOP 386)
- Oxygen-evolving complex damage leading to population decline via inhibition of photosynthesis (AOP 389)